# VANGL1
Organism: Homo sapiens
Protein name: Vang-like protein 1

Ligands in cell-cell communication lists:
LGALS3BP (Galectin-3-binding protein): listed by EMBRACE (via LIANA), LRdb, OmniPath ligrecextra, Ramilowski 2015, iTALK; putative